Pathway figure: Psoriasis Vulgaris of Blood Heat Syndrome in Plasma Based on Widely Targeted Techniques
Paper: Psoriasis Vulgaris of Blood Heat Syndrome in Plasma Based on Widely Targeted Techniques. Xueyong Tang, et al. J Healthc Eng. 2022;2022:2113769. PMC9033378, F6
Text mining of the figure suggests these Homo sapiens genes: CP, SLC3A2, TF, PCBP2, STEAP3, ACSL4

Caption: Ferroptosis metabolic pathway. Note. Red indicated markedly up-regulated content of metabolites in the experimental group. Blue indicated no marked change of the metabolite which had been detected. Green indicated markedly down-regulated content of metabolites in the experimental group. Cause for the phenotypic differences among the research subjects was identified through metabolic pathways.
